Peptidoglycan recycling in Brucella anthropi (strain ATCC 49188 / DSM 6882 / CCUG 24695 / JCM 21032 / LMG 3331 / NBRC 15819 / NCTC 12168 / Alc 37) (Ochrobactrum anthropi)

Class: Cell wall biogenesis

Member: Anhydro-N-acetylmuramic acid kinase, gene anmK (Oant_3131), UniProt A6X3N5, EC 2.7.1.170
  1,6-anhydro-N-acetyl-beta-muramate + ATP + H2O = N-acetyl-D-muramate 6-phosphate + ADP + H(+) [RHEA:24952]
  Function: Catalyzes the specific phosphorylation of 1,6-anhydro-N-acetylmuramic acid (anhMurNAc) with the simultaneous cleavage of the 1,6-anhydro ring, generating MurNAc-6-P. Is required for the utilization of anhMurNAc either imported from the medium or derived from its own cell wall murein, and thus plays a role in cell wall recycling.
  Evidence for the pathway: by sequence model
Member: N-acetylmuramic acid 6-phosphate etherase, gene murQ (Oant_3125), UniProt A6X3M9, EC 4.2.1.126
  N-acetyl-D-muramate 6-phosphate + H2O = N-acetyl-D-glucosamine 6-phosphate + (R)-lactate [RHEA:26410]
  Evidence for the pathway: by sequence model
